pathway_264876 (SBML model, repository luiz-ladeira/reactome_to_celldesigner_converter)

Organism: Homo sapiens
Publication: PMID 16714477, PMID 11815463, PMID 11815450, PMID 9631292, PMID 16549443
Annotated as: GO:0030070, Reactome R-HSA-264876

[GenericProtein:species_265075] Invalid miriam uri: https://www.ebi.ac.uk/ols/ontologies/mod/terms?obo_id=MOD:00034 [GenericProtein:species_264890] Invalid miriam uri: https://www.ebi.ac.uk/ols/ontologies/mod/terms?obo_id=MOD:00034 [GenericProtein:species_3341287] Invalid miriam uri: https://www.ebi.ac.uk/ols/ontologies/mod/terms?obo_id=MOD:00034 [Reaction:reaction_437085] Invalid miriam uri: https://www.rhea-db.org/rhea/29351 [Reaction:reaction_437139] Invalid miriam uri: https://www.rhea-db.org/rhea/29351 [Reaction:reaction_9820566] Invalid miriam uri: https://www.rhea-db.org/rhea/29351 [Reaction:reaction_437136] Invalid miriam uri: https://www.rhea-db.org/rhea/29351 [StateTransitionReaction:reaction_265160__layout_66] Reaction omitted: Reaction reaction_265160__layout_66 is a self reference for element layout_60

Compartments: plasma_space_membrane (size 1) GO:0005886; Golgi_space_lumen (size 1) GO:0005796; Golgi_minus_associated_space_vesicle (size 1) GO:0005798; cytosol (size 1) GO:0005829; COPII_minus_coated_space_ER_space_to_space_Golgi_space_transport_space_vesicle (size 1) GO:0030134; endoplasmic_space_reticulum_space_lumen (size 1) GO:0005788; Golgi_space_membrane (size 1) GO:0000139; secretory_space_granule_space_membrane (size 1) GO:0030667; secretory_space_granule_space_lumen (size 1) GO:0034774; default (size 1)

Species
- CPE:Zn2_plus_ [cytosol]: symbol s_id_layout_156; complex; initial 0; CHEBI:29105; Reactome R-HSA-9023198; UniProt P16870 CPE. Name: CPE:Zn2+ [secretory granule membrane] Reactome_ID: R-HSA-9023198
- 6xProinsulin:2xZn2_plus_:1xCa2_plus_ [Golgi_space_lumen]: symbol s_id_layout_48; complex; initial 0; Reactome R-RNO-264908; Reactome R-BTA-264908; CHEBI:29105; Reactome R-GGA-264908; Reactome R-DRE-264908; Reactome R-HSA-264908; Reactome R-MMU-264908; Reactome R-CFA-264908. Name: 6xProinsulin:2xZn2+:1xCa2+ [Golgi lumen] Reactome_ID: R-RNO-264908, R-BTA-264908, R-GGA-264908, R-DRE-264908, R-HSA-264908, R-MMU-264908, R-CFA-264908, R-SSC-264908, R-XTR-264908
- H2O [cytosol]: symbol s_id_layout_138; simple molecule; initial 0; CHEBI:15377; Reactome R-ALL-351603. Name: H2O [secretory granule lumen] Reactome_ID: R-ALL-351603
- Exocyst_space_Complex [cytosol]: symbol s_id_layout_98; complex; initial 0; UniProt Q96KP1 EXOC2; UniProt Q9NV70 EXOC1; Reactome R-DME-264974; Reactome R-GGA-264974; Reactome R-MMU-264974; Reactome R-BTA-264974; UniProt Q8TAG9 EXOC6; Reactome R-RNO-264974. Name: Exocyst Complex [plasma membrane] Reactome_ID: R-DME-264974, R-GGA-264974, R-MMU-264974, R-BTA-264974, R-RNO-264974, R-CFA-264974, R-HSA-264974, R-CEL-264974, R-DDI-264974
- EXOC8 [cytosol]: symbol s_id_layout_94; protein; initial 0; Reactome R-HSA-264948; Reactome R-CFA-264948; Reactome R-DDI-264948; UniProt Q8IYI6 EXOC8; Reactome R-RNO-264948; Reactome R-CEL-264948; Reactome R-MMU-264948; Reactome R-GGA-264948. Name: EXOC8 [plasma membrane] Reactome_ID: R-HSA-264948, R-CFA-264948, R-DDI-264948, R-RNO-264948, R-CEL-264948, R-MMU-264948, R-GGA-264948, R-DME-264948, R-BTA-264948
- PC1:calcium_space_cofactor [cytosol]: symbol s_id_layout_140; complex; initial 0; UniProt P29120 PCSK1; Reactome R-BTA-378974; Reactome R-CFA-378974; Reactome R-HSA-378974; Reactome R-MMU-378974; Reactome R-SSC-378974; Reactome R-RNO-378974; Reactome R-GGA-378974. Name: PC1:calcium cofactor [secretory granule lumen] Reactome_ID: R-BTA-378974, R-CFA-378974, R-HSA-378974, R-MMU-378974, R-SSC-378974, R-RNO-378974, R-GGA-378974, R-DRE-378974
- EXOC2 [cytosol]: symbol s_id_layout_90; protein; initial 0; UniProt Q96KP1 EXOC2; Reactome R-MMU-264887; Reactome R-GGA-264887; Reactome R-DME-264887; Reactome R-XTR-264887; Reactome R-SPO-264887; Reactome R-RNO-264887; Reactome R-BTA-264887. Name: EXOC2 [plasma membrane] Reactome_ID: R-MMU-264887, R-GGA-264887, R-DME-264887, R-XTR-264887, R-SPO-264887, R-RNO-264887, R-BTA-264887, R-CFA-264887, R-HSA-264887, R-CEL-264887, R-DDI-264887, R-SCE-264887
- SLC30A5 [cytosol]: symbol s_id_layout_132; protein; initial 0; Reactome R-SCE-437105; Reactome R-DRE-437105; Reactome R-SSC-437105; Reactome R-HSA-437105; Reactome R-DDI-437105-3; UniProt Q8TAD4 SLC30A5; Reactome R-DDI-437105-2; Reactome R-CEL-437105. Name: SLC30A5 [secretory granule membrane] Reactome_ID: R-SCE-437105, R-DRE-437105, R-SSC-437105, R-HSA-437105, R-DDI-437105-3, R-DDI-437105-2, R-CEL-437105, R-RNO-437105, R-GGA-437105, R-MMU-437105, R-BTA-437105, R-DDI-437105, R-SPO-437105, R-CFA-437105, R-XTR-437105
- 6xHC_minus_INS(25_minus_110) [Golgi_space_lumen]: symbol s_id_layout_193; protein; initial 0; Reactome R-RNO-264890; Reactome R-BTA-264890; Reactome R-MMU-264890; Reactome R-DRE-264890; Reactome R-GGA-264890; Reactome R-CFA-264890; Reactome R-SSC-264890; Reactome R-XTR-264890. Name: 6xHC-INS(25-110) [Golgi lumen] Reactome_ID: R-RNO-264890, R-BTA-264890, R-MMU-264890, R-DRE-264890, R-GGA-264890, R-CFA-264890, R-SSC-264890, R-XTR-264890, R-HSA-264890
- HC53,56_minus_P4HB [endoplasmic_space_reticulum_space_lumen]: symbol s_id_layout_201; protein; initial 0; Reactome R-CEL-3341287; Reactome R-DDI-3341287-3; Reactome R-RNO-3341287; Reactome R-DDI-3341287-2; Reactome R-GGA-3341287; Reactome R-CFA-3341287; Reactome R-HSA-3341287; Reactome R-XTR-3341287. Name: HC53,56-P4HB [endoplasmic reticulum lumen] Reactome_ID: R-CEL-3341287, R-DDI-3341287-3, R-RNO-3341287, R-DDI-3341287-2, R-GGA-3341287, R-CFA-3341287, R-HSA-3341287, R-XTR-3341287, R-PFA-3341287, R-SSC-3341287, R-MMU-3341287, R-BTA-3341287, R-DRE-3341287, R-DDI-3341287, R-CEL-3341287-3, R-CEL-3341287-4, R-DME-3341287, R-CEL-3341287-2
- 6xInsulin:2xZn2_plus_:Ca2_plus__space_(docked_space_granule) [cytosol]: symbol s_id_layout_185; complex; initial 0; CHEBI:29105; Reactome R-HSA-386977; UniProt P01308 INS; CHEBI:29108. Name: 6xInsulin:2xZn2+:Ca2+ (docked granule) [secretory granule lumen] Reactome_ID: R-HSA-386977
- TMEM27 [cytosol]: symbol s_id_layout_134; protein; initial 0; Reactome R-HSA-8932938; UniProt Q9HBJ8 CLTRN. Name: TMEM27 [secretory granule membrane] Reactome_ID: R-HSA-8932938
- EXOC3 [cytosol]: symbol s_id_layout_105; protein; initial 0; Reactome R-CEL-2872286; Reactome R-DME-2872286; Reactome R-RNO-2872286; Reactome R-HSA-2872286; UniProt O60645 EXOC3; Reactome R-CFA-2872286; Reactome R-GGA-2872286; Reactome R-BTA-2872286. Name: EXOC3 [secretory granule membrane] Reactome_ID: R-CEL-2872286, R-DME-2872286, R-RNO-2872286, R-HSA-2872286, R-CFA-2872286, R-GGA-2872286, R-BTA-2872286, R-DDI-2872286, R-MMU-2872286
- H2O2 [endoplasmic_space_reticulum_space_lumen]: symbol s_id_layout_214; simple molecule; initial 0; Reactome R-ALL-3341383; CHEBI:16240. Name: H2O2 [endoplasmic reticulum lumen] Reactome_ID: R-ALL-3341383
- KIF5B_minus_like_space_proteins [cytosol]: symbol s_id_layout_109; complex; initial 0; Reactome R-HSA-3878118; UniProt O60282 KIF5C; UniProt Q12840 KIF5A; UniProt P33176 KIF5B. Name: KIF5B-like proteins [cytosol] Reactome_ID: R-HSA-3878118
- C_space_Peptide [cytosol]: symbol s_id_layout_168; protein; initial 0; UniProt P01308 INS; Reactome R-HSA-265011. Name: C Peptide [secretory granule lumen] Reactome_ID: R-HSA-265011
- L_minus_Arg [cytosol]: symbol s_id_layout_227; simple molecule; initial 0; CHEBI:32682; Reactome R-ALL-9817767. Name: L-Arg [secretory granule lumen] Reactome_ID: R-ALL-9817767
- EXOC4 [cytosol]: symbol s_id_layout_97; protein; initial 0; Reactome R-XTR-264989; Reactome R-DME-264989; Reactome R-CEL-264989; Reactome R-DDI-264989; Reactome R-MMU-264989; Reactome R-RNO-264989; Reactome R-BTA-264989; Reactome R-SPO-264989. Name: EXOC4 [plasma membrane] Reactome_ID: R-XTR-264989, R-DME-264989, R-CEL-264989, R-DDI-264989, R-MMU-264989, R-RNO-264989, R-BTA-264989, R-SPO-264989, R-GGA-264989, R-CFA-264989, R-HSA-264989, R-SCE-264989
- INS(57_minus_89) [cytosol]: symbol s_id_layout_160; protein; initial 0; Reactome R-HSA-9023172; UniProt P01308 INS. Name: INS(57-89) [secretory granule lumen] Reactome_ID: R-HSA-9023172
- 6xProinsulin:2xZn2_plus_:1xCa2_plus_ [cytosol]: symbol s_id_layout_51; complex; initial 0; Reactome R-CFA-265073; CHEBI:29105; Reactome R-HSA-265073; Reactome R-XTR-265073; Reactome R-MMU-265073; Reactome R-DRE-265073; Reactome R-RNO-265073; Reactome R-SSC-265073. Name: 6xProinsulin:2xZn2+:1xCa2+ [secretory granule lumen] Reactome_ID: R-CFA-265073, R-HSA-265073, R-XTR-265073, R-MMU-265073, R-DRE-265073, R-RNO-265073, R-SSC-265073, R-GGA-265073, R-BTA-265073
- EXOC1 [cytosol]: symbol s_id_layout_107; protein; initial 0; UniProt Q9NV70 EXOC1; Reactome R-HSA-2872284; Reactome R-DME-2872284; Reactome R-DDI-2872284; Reactome R-RNO-2872284; Reactome R-GGA-2872284; Reactome R-MMU-2872284; Reactome R-CFA-2872284. Name: EXOC1 [plasma membrane] Reactome_ID: R-HSA-2872284, R-DME-2872284, R-DDI-2872284, R-RNO-2872284, R-GGA-2872284, R-MMU-2872284, R-CFA-2872284, R-BTA-2872284, R-CEL-2872284
- 6x2xHC_minus_INS(25_minus_56):4xHC_minus_INS(57_minus_110):2xZn2_plus_:1xCa2_plus_ [cytosol]: symbol s_id_layout_139; complex; initial 0; CHEBI:29105; Reactome R-HSA-9023182; UniProt P01308 INS; CHEBI:29108. Name: 6x2xHC-INS(25-56):4xHC-INS(57-110):2xZn2+:1xCa2+ [secretory granule lumen] Reactome_ID: R-HSA-9023182
- SLC30A8_space_dimer [Golgi_space_lumen]: symbol s_id_layout_220; complex; initial 0; UniProt Q8IWU4 SLC30A8; Reactome R-MMU-9817553; Reactome R-BTA-9817553; Reactome R-DDI-9817553; Reactome R-HSA-9817553; Reactome R-XTR-9817553; Reactome R-RNO-9817553; Reactome R-PFA-9817553. Name: SLC30A8 dimer [Golgi membrane] Reactome_ID: R-MMU-9817553, R-BTA-9817553, R-DDI-9817553, R-HSA-9817553, R-XTR-9817553, R-RNO-9817553, R-PFA-9817553, R-CFA-9817553, R-SSC-9817553, R-GGA-9817553, R-DME-9817553, R-CEL-9817553
- P4HB [endoplasmic_space_reticulum_space_lumen]: symbol s_id_layout_202; protein; initial 0; Reactome R-GGA-174692; Reactome R-XTR-174692; Reactome R-DME-174692; Reactome R-MMU-174692; Reactome R-PFA-174692; Reactome R-CEL-174692; Reactome R-DDI-174692-3; Reactome R-DDI-174692-2. Name: P4HB [endoplasmic reticulum lumen] Reactome_ID: R-GGA-174692, R-XTR-174692, R-DME-174692, R-MMU-174692, R-PFA-174692, R-CEL-174692, R-DDI-174692-3, R-DDI-174692-2, R-DRE-174692, R-HSA-174692, R-CFA-174692, R-RNO-174692, R-SSC-174692, R-CEL-174692-4, R-DDI-174692, R-BTA-174692, R-CEL-174692-2, R-CEL-174692-3
- EXOC7 [cytosol]: symbol s_id_layout_106; protein; initial 0; Reactome R-BTA-2872288; Reactome R-CEL-2872288; Reactome R-HSA-2872288; Reactome R-DME-2872288; Reactome R-RNO-2872288; UniProt Q9UPT5 EXOC7; Reactome R-DDI-2872288; Reactome R-MMU-2872288. Name: EXOC7 [plasma membrane] Reactome_ID: R-BTA-2872288, R-CEL-2872288, R-HSA-2872288, R-DME-2872288, R-RNO-2872288, R-DDI-2872288, R-MMU-2872288, R-CFA-2872288, R-GGA-2872288
- 6xInsulin:2xZn2_plus_:Ca2_plus_ [cytosol]: symbol s_id_layout_60; complex; initial 0; CHEBI:29105; Reactome R-HSA-264931; UniProt P01308 INS; CHEBI:29108. Name: 6xInsulin:2xZn2+:Ca2+ [secretory granule lumen] Reactome_ID: R-HSA-264931
- EXOC5 [cytosol]: symbol s_id_layout_91; protein; initial 0; Reactome R-BTA-265045; Reactome R-SCE-265045; Reactome R-HSA-265045; Reactome R-DME-265045; Reactome R-CEL-265045; Reactome R-DDI-265045; Reactome R-RNO-265045; Reactome R-GGA-265045. Name: EXOC5 [cytosol] Reactome_ID: R-BTA-265045, R-SCE-265045, R-HSA-265045, R-DME-265045, R-CEL-265045, R-DDI-265045, R-RNO-265045, R-GGA-265045, R-MMU-265045, R-XTR-265045, R-CFA-265045, R-SPO-265045
- Zn2_plus_ [cytosol]: symbol s_id_layout_129; simple molecule; initial 0; CHEBI:29105; Reactome R-ALL-29426. Name: Zn2+ [cytosol] Reactome_ID: R-ALL-29426
- Zn2_plus_ [Golgi_space_lumen]: symbol s_id_layout_47; simple molecule; initial 0; CHEBI:29105; Reactome R-ALL-216667. Name: Zn2+ [Golgi lumen] Reactome_ID: R-ALL-216667
- O2 [endoplasmic_space_reticulum_space_lumen]: symbol s_id_layout_213; simple molecule; initial 0; CHEBI:15379; Reactome R-ALL-113534. Name: O2 [endoplasmic reticulum lumen] Reactome_ID: R-ALL-113534
- L_minus_Lys [cytosol]: symbol s_id_layout_228; simple molecule; initial 0; CHEBI:32551; Reactome R-ALL-9817769. Name: L-Lys [secretory granule lumen] Reactome_ID: R-ALL-9817769
- 6xHC_minus_INS(25_minus_110) [endoplasmic_space_reticulum_space_lumen]: symbol s_id_layout_192; protein; initial 0; Reactome R-HSA-265075; Reactome R-CFA-265075; Reactome R-RNO-265075; Reactome R-DRE-265075; Reactome R-MMU-265075; Reactome R-SSC-265075; Reactome R-GGA-265075; Reactome R-BTA-265075. Name: 6xHC-INS(25-110) [endoplasmic reticulum lumen] Reactome_ID: R-HSA-265075, R-CFA-265075, R-RNO-265075, R-DRE-265075, R-MMU-265075, R-SSC-265075, R-GGA-265075, R-BTA-265075
- 6x2xHC_minus_INS(25_minus_54):4xHC_minus_INS(57_minus_110):2xZn2_plus_:1xCa2_plus_ [cytosol]: symbol s_id_layout_155; complex; initial 0; Reactome R-HSA-9023156; CHEBI:29105; UniProt P01308 INS; CHEBI:29108. Name: 6x2xHC-INS(25-54):4xHC-INS(57-110):2xZn2+:1xCa2+ [secretory granule lumen] Reactome_ID: R-HSA-9023156
- EXOC6 [cytosol]: symbol s_id_layout_95; protein; initial 0; Reactome R-HSA-265041; Reactome R-CFA-265041; Reactome R-CEL-265041; Reactome R-DDI-265041; Reactome R-MMU-265041; Reactome R-RNO-265041; UniProt Q8TAG9 EXOC6; Reactome R-DME-265041. Name: EXOC6 [plasma membrane] Reactome_ID: R-HSA-265041, R-CFA-265041, R-CEL-265041, R-DDI-265041, R-MMU-265041, R-RNO-265041, R-DME-265041, R-SPO-265041, R-SCE-265041, R-GGA-265041, R-BTA-265041
- SLC30A8 [cytosol]: symbol s_id_layout_114; protein; initial 0; Reactome R-BTA-437106; UniProt Q8IWU4 SLC30A8; Reactome R-DME-437106; Reactome R-PFA-437106; Reactome R-SSC-437106; Reactome R-HSA-437106; Reactome R-RNO-437106; Reactome R-CEL-437106. Name: SLC30A8 [secretory granule membrane] Reactome_ID: R-BTA-437106, R-DME-437106, R-PFA-437106, R-SSC-437106, R-HSA-437106, R-RNO-437106, R-CEL-437106, R-GGA-437106, R-MMU-437106, R-DDI-437106, R-CFA-437106, R-XTR-437106
- PCSK2 [cytosol]: symbol s_id_layout_161; protein; initial 0; UniProt P16519 PCSK2; Reactome R-HSA-265156. Name: PCSK2 [secretory granule lumen] Reactome_ID: R-HSA-265156
- ERO1B [endoplasmic_space_reticulum_space_lumen]: symbol s_id_layout_215; protein; initial 0; Reactome R-SSC-4084704; Reactome R-MMU-4084704; Reactome R-BTA-4084704; Reactome R-DDI-4084704; UniProt Q86YB8 ERO1B; Reactome R-RNO-4084704; Reactome R-CEL-4084704; Reactome R-HSA-4084704. Name: ERO1B [endoplasmic reticulum lumen] Reactome_ID: R-SSC-4084704, R-MMU-4084704, R-BTA-4084704, R-DDI-4084704, R-RNO-4084704, R-CEL-4084704, R-HSA-4084704, R-XTR-4084704, R-DME-4084704, R-GGA-4084704, R-CFA-4084704, R-PFA-4084704
- Core_space_SNARE_space_Complex [cytosol]: symbol s_id_layout_186; complex; initial 0; UniProt P63027 VAMP2; UniProt Q16623 STX1A; Reactome R-HSA-387383. Name: Core SNARE Complex [plasma membrane] Reactome_ID: R-HSA-387383
- MYO5A:MYRIP:RAB27A [cytosol]: symbol s_id_layout_133; complex; initial 0; UniProt P51159 RAB27A; UniProt Q9Y4I1 MYO5A; Reactome R-HSA-8931616; UniProt Q8NFW9 MYRIP; Reactome R-RNO-8931599. Name: MYO5A:MYRIP:RAB27A [cytosol] Reactome_ID: R-HSA-8931616, R-RNO-8931599
- INS(25_minus_110) [endoplasmic_space_reticulum_space_lumen]: symbol s_id_layout_28; protein; initial 0; Reactome R-RNO-264893; Reactome R-BTA-264893; Reactome R-GGA-264893; Reactome R-CFA-264893; Reactome R-HSA-264893; Reactome R-DRE-264893; UniProt P01308 INS; Reactome R-MMU-264893. Name: INS(25-110) [endoplasmic reticulum lumen] Reactome_ID: R-RNO-264893, R-BTA-264893, R-GGA-264893, R-CFA-264893, R-HSA-264893, R-DRE-264893, R-MMU-264893, R-SSC-264893
- Zn2_plus_ [cytosol]: symbol s_id_layout_113; simple molecule; initial 0; Reactome R-ALL-216785; CHEBI:29105. Name: Zn2+ [secretory granule lumen] Reactome_ID: R-ALL-216785
- 6xInsulin:2xZn2_plus_:Ca2_plus__space_(post_space_actin_space_network) [cytosol]: symbol s_id_layout_182; complex; initial 0; CHEBI:29105; Reactome R-HSA-9023192; UniProt P01308 INS; CHEBI:29108. Name: 6xInsulin:2xZn2+:Ca2+ (post actin network) [secretory granule lumen] Reactome_ID: R-HSA-9023192
- Ca2_plus_ [Golgi_space_lumen]: symbol s_id_layout_46; simple molecule; initial 0; Reactome R-ALL-167012; CHEBI:29108. Name: Ca2+ [Golgi lumen] Reactome_ID: R-ALL-167012
- SLC30A5_space_dimer [Golgi_space_lumen]: symbol s_id_layout_224; complex; initial 0; Reactome R-DDI-9817590; Reactome R-SSC-9817590; Reactome R-SCE-9817590; Reactome R-BTA-9817590; UniProt Q8TAD4 SLC30A5; Reactome R-HSA-9817590; Reactome R-RNO-9817590; Reactome R-XTR-9817590. Name: SLC30A5 dimer [Golgi membrane] Reactome_ID: R-DDI-9817590, R-SSC-9817590, R-SCE-9817590, R-BTA-9817590, R-HSA-9817590, R-RNO-9817590, R-XTR-9817590, R-CEL-9817590, R-MMU-9817590, R-SPO-9817590, R-DRE-9817590, R-CFA-9817590, R-GGA-9817590

Reactions
1. SLC30A8 transports Zn2+ from cytosol to secretory granule: Zn2_plus_ [cytosol] (s_id_layout_129) => Zn2_plus_ [cytosol] (s_id_layout_113)
   catalyst: SLC30A8 [cytosol]
   Reactome R-HSA-437136, GO:0005385, PMID 16984975, PMID 16158222
2. ZnT5 transports zinc into the golgi apparatus: Zn2_plus_ [cytosol] (s_id_layout_129) => Zn2_plus_ [Golgi_space_lumen]
   catalyst: SLC30A5_space_dimer [Golgi_space_lumen]
   GO:1904257, Reactome R-HSA-9820566, GO:0005385, PMID 33485965, PMID 21713314, PMID 11904301
3. ZnT5 transports zinc into secretory granules in pancreatic beta cells: Zn2_plus_ [cytosol] (s_id_layout_129) => Zn2_plus_ [cytosol] (s_id_layout_113)
   catalyst: SLC30A5 [cytosol]
   GO:0005385, Reactome R-HSA-437085, PMID 11904301
4. Insulin secretory granule docks at the plasma membrane: 6xInsulin:2xZn2_plus_:Ca2_plus__space_(post_space_actin_space_network) [cytosol] => 6xInsulin:2xZn2_plus_:Ca2_plus__space_(docked_space_granule) [cytosol]
   catalyst: Core_space_SNARE_space_Complex [cytosol]
   stimulator: TMEM27 [cytosol]
   Reactome R-HSA-9023173, GO:0000149
5. Insulin secretory granule translocates across the cortical actin network: 6xInsulin:2xZn2_plus_:Ca2_plus_ [cytosol] => 6xInsulin:2xZn2_plus_:Ca2_plus__space_(post_space_actin_space_network) [cytosol]
   catalyst: MYO5A:MYRIP:RAB27A [cytosol]
   EC 5.6.1.8, Reactome R-HSA-9023171, GO:0000146
6. ZnT8 transports zinc into the Golgi apparatus: Zn2_plus_ [cytosol] (s_id_layout_129) => Zn2_plus_ [Golgi_space_lumen]
   catalyst: SLC30A8_space_dimer [Golgi_space_lumen]
   GO:1904257, GO:0005385, Reactome R-HSA-437139, PMID 33485965, PMID 21713314, PMID 16984975
7. Carboxypeptidase E cleaves Insulin(25-56) to yield Insulin(25-54): 6x2xHC_minus_INS(25_minus_56):4xHC_minus_INS(57_minus_110):2xZn2_plus_:1xCa2_plus_ [cytosol] + H2O [cytosol] => 6x2xHC_minus_INS(25_minus_54):4xHC_minus_INS(57_minus_110):2xZn2_plus_:1xCa2_plus_ [cytosol]
   catalyst: CPE:Zn2_plus_ [cytosol]
   EC 3.4.17.6, EC 3.4.17.10, EC 3.4.17.21, EC 3.4.17.22, EC 3.4.17.3, GO:0004181, EC 3.4.17.4, EC 3.4.17.1, PMID 11462236, PMID 3896518
8. Proinsulin translocates from the endoplasmic reticulum to the Golgi: 6xHC_minus_INS(25_minus_110) [endoplasmic_space_reticulum_space_lumen] => 6xHC_minus_INS(25_minus_110) [Golgi_space_lumen]
   Reactome R-HSA-265010, PMID 9631292, PMID 3896518
9. Carboxypeptidase E hydrolyzes Insulin(57-89) to yield C-peptide (Insulin(57-87)): INS(57_minus_89) [cytosol] + H2O [cytosol] => L_minus_Lys [cytosol] + C_space_Peptide [cytosol] + L_minus_Arg [cytosol]
   catalyst: CPE:Zn2_plus_ [cytosol]
   Reactome R-HSA-9023159, EC 3.4.17.6, EC 3.4.17.10, EC 3.4.17.21, EC 3.4.17.22, EC 3.4.17.3, GO:0004181, EC 3.4.17.4, PMID 11462236, PMID 3896518, PMID 2822027
10. Proinsulin binds zinc and calcium forming Proinsulin:zinc:calcium: 6xHC_minus_INS(25_minus_110) [Golgi_space_lumen] + Zn2_plus_ [Golgi_space_lumen] + Ca2_plus_ [Golgi_space_lumen] => 6xProinsulin:2xZn2_plus_:1xCa2_plus_ [Golgi_space_lumen]
   Reactome R-HSA-264976, PMID 10521251, PMID 14704853, PMID 9631292, PMID 16158220, PMID 2669954
11. ERO1B oxidizes P4HB: O2 [endoplasmic_space_reticulum_space_lumen] + P4HB [endoplasmic_space_reticulum_space_lumen] => H2O2 [endoplasmic_space_reticulum_space_lumen] + HC53,56_minus_P4HB [endoplasmic_space_reticulum_space_lumen]
   catalyst: ERO1B [endoplasmic_space_reticulum_space_lumen]
   GO:0015035, Reactome R-HSA-9817575, PMID 21145486, PMID 21091435, PMID 20308425, PMID 25091901, PMID 11707400, PMID 16407158
12. PCSK2 cleaves Insulin(57-110) to yield Insulin(90-110) and C-peptide (Insulin(57-89)): 6x2xHC_minus_INS(25_minus_54):4xHC_minus_INS(57_minus_110):2xZn2_plus_:1xCa2_plus_ [cytosol] + H2O [cytosol] => INS(57_minus_89) [cytosol] + 6xInsulin:2xZn2_plus_:Ca2_plus_ [cytosol]
   catalyst: PCSK2 [cytosol]
   GO:0004252, EC 3.4.21.27, EC 3.4.21.26, EC 3.4.21.36, EC 3.4.21.35, EC 3.4.21.79, EC 3.4.21.34, EC 3.4.21.78, PMID 1528899, PMID 8916141, PMID 7626024, PMID 9166668, PMID 3896518
13. Exocyst complex formation: EXOC2 [cytosol] + EXOC4 [cytosol] + EXOC5 [cytosol] + EXOC7 [cytosol] + EXOC3 [cytosol] + EXOC1 [cytosol] + EXOC8 [cytosol] + EXOC6 [cytosol] => Exocyst_space_Complex [cytosol]
   Reactome R-HSA-265177, PMID 16714477, PMID 15878854, PMID 11493706
14. Proinsulin:Zinc:Calcium complex translocates to immature secretory granule: 6xProinsulin:2xZn2_plus_:1xCa2_plus_ [Golgi_space_lumen] => 6xProinsulin:2xZn2_plus_:1xCa2_plus_ [cytosol]
   Reactome R-HSA-265153, PMID 9631292, PMID 3896518
15. P4HB mediates disulfide bond formation in Proinsulin: HC53,56_minus_P4HB [endoplasmic_space_reticulum_space_lumen] + INS(25_minus_110) [endoplasmic_space_reticulum_space_lumen] => 6xHC_minus_INS(25_minus_110) [endoplasmic_space_reticulum_space_lumen] + P4HB [endoplasmic_space_reticulum_space_lumen]
   catalyst: HC53,56_minus_P4HB [endoplasmic_space_reticulum_space_lumen]
   GO:0015035, Reactome R-HSA-264997, PMID 31184304, PMID 25091901, PMID 21308844
16. PCSK1 cleaves proinsulin to yield Insulin(25-56) and Insulin(57-110): 6xProinsulin:2xZn2_plus_:1xCa2_plus_ [cytosol] + H2O [cytosol] => 6x2xHC_minus_INS(25_minus_56):4xHC_minus_INS(57_minus_110):2xZn2_plus_:1xCa2_plus_ [cytosol]
   catalyst: PC1:calcium_space_cofactor [cytosol]
   GO:0004252, EC 3.4.21.27, EC 3.4.21.26, EC 3.4.21.36, EC 3.4.21.35, EC 3.4.21.79, EC 3.4.21.34, EC 3.4.21.78, PMID 9207799, PMID 14617756, PMID 3896518